betaenone C (cpd38624) in ModelSEED biochemistry

formula C21H34O5, charge 0; SMILES CC[C@@H](C)[C@@H]1[C@](C)(C(=O)/C=C\O)[C@H]2[C@H](C)C[C@@](C)(O)C[C@@H]2C(=O)[C@@]1(C)O; InChIKey YRYPVWAJOMXOHH-ITBWMFDCSA-N

ChEBI 145053

Formed in:
- 3 NADPH + 3 O2 + 3 H+ + dehydroprobetaenone I => 3 H2O + 3 NADP + betaenone C (rxn55137)
Consumed in:
- betaenone C <=> betaenone A (rxn55147)
- 2 H+ + Donor-H2 + betaenone C <=> Sulfur-Acceptors + betaenone B (rxn55148)
- NADPH + O2 + H+ + betaenone C => H2O + NADP + stemphyloxin I (rxn55311)